Brivekimig (USAN/INN)
KEGG drug D13138

## Properties
- Type: Peptide Bispecific antibody
- Sequence: DVQLVESGGG VVQPGGSLRL SCAASGRTFS SIYAKGWFRQ APGKEREFVA AISRSGRSTS YADSVKGRFT ISRDNSKNTV YLQMNSLRPE DTALYYCAAV GGATTVTASE WDYWGQGTLV TVSSGGGGSG GGSEVQLVES GGGVVQPGGS LRLSCAASGR TFSSIYAKGW FRQAPGKERE FVAAISRSGR STSYADSVKG RFTISRDNSK NTVYLQMNSL RPEDTALYYC AAVGGATTVT ASEWDYWGQG TLVTVSSGGG GSGGGSEVQL VESGGGVVQP GGSLRLSCAA SGFTFSDYWM YWVRQAPGKG LEWVSEINTN GLITKYPDSV KGRFTISRDN AKNTLYLQMN SLRPEDTALY YCARSPSGFN RGQGTLVTVS SGGGGSGGGS EVQLVESGGG VVQPGGSLRL SCAASGFTFR SFGMSWVRQA PGKGPEWVSS ISGSGSDTLY ADSVKGRFTI SRDNSKNTLY LQMNSLRPED TALYYCTIGG SLSRSSQGTL VTVSSGGGGS GGGSEVQLVE SGGGVVQPGG SLRLSCAASG FTFSDYWMYW VRQAPGKGLE WVSEINTNGL ITKYPDSVKG RFTISRDNAK NTLYLQMNSL RPEDTALYYC ARSPSGFNRG QGTLVKVSSA (Disulfide bridge: 22-97, 155-230, 288-362, 412-486, 536-610)

## Efficacy
- Anti-inflammatory

## Targets
- TNFSF4 (CD252, OX40L)
- TNF (TNFA, TNFSF2)

## Pathways of the targets
- Cytokine-cytokine receptor interaction (hsa04060)

## Classification
- Target-based classification of drugs > Signaling molecules and receptors > Cytokines > Tumor necrosis factors > TNF (TNFA, TNFSF2)
- Target-based classification of drugs > Signaling molecules and receptors > Cytokines > Tumor necrosis factors > TNFSF4 (CD252, OX40L)

## Comment
- Treatment of hidradenitis suppurativa

## Cross-references
- CAS: 2834733-45-6
- PubChem: 517706577
